EC 2.3.1.35: glutamate N-acetyltransferase

Reaction catalysed:
- N(2)-acetyl-L-ornithine + L-glutamate = N-acetyl-L-glutamate + L-ornithine
Other names: acetylglutamate-acetylornithine transacetylase; acetylglutamate synthetase; acetylglutamic-acetylornithine transacetylase; acetylglutamic synthetase; acetylornithine glutamate acetyltransferase; glutamate acetyltransferase; N-acetylglutamate synthase; N-acetylglutamate synthetase; N-acetyl-L-glutamate synthetase; ornithine acetyltransferase; ornithine transacetylase
Comments:
- Also has some hydrolytic activity on acetyl-L-ornithine, but the rate is 1% of that of transferase activity.
Class: Transferases (EC 2.-.-.-) > Acyltransferases (EC 2.3.-.-) > Transferring groups other than amino-acyl groups (EC 2.3.1.-)
Rhea reactions: N(2)-acetyl-L-ornithine + L-glutamate = N-acetyl-L-glutamate + L-ornithine (RHEA:15349)
Pathways recorded on its proteins:
- Amino-acid biosynthesis; L-arginine biosynthesis; L-ornithine and N-acetyl-L-glutamate from L-glutamate and N(2)-acetyl-L-ornithine (cyclic) (222)
- Amino-acid biosynthesis; L-arginine biosynthesis; N(2)-acetyl-L-ornithine from L-glutamate (212)
- Antibiotic biosynthesis; clavulanate biosynthesis (1)

Swiss-Prot proteins (223 in 216 organisms):
- Acinetobacter baylyi (strain ATCC 33305 / BD413 / ADP1): argJ (Q6FED8)
- Agrobacterium fabrum (strain C58 / ATCC 33970) (Agrobacterium tumefaciens (strain C58)): argJ (Q8UA56)
- Ajellomyces capsulatus (strain G186AR / H82 / ATCC MYA-2454 / RMSCC 2432) (Darling's disease fungus) (Histoplasma capsulatum): HCBG_02095 (C0NE02)
- Ajellomyces capsulatus (strain H143) (Darling's disease fungus) (Histoplasma capsulatum): HCDG_09319 (C6HSY8)
- Ajellomyces dermatitidis (strain ER-3 / ATCC MYA-2586) (Blastomyces dermatitidis): BDCG_09234 (C5GXZ4)
- Aquifex aeolicus (strain VF5): argJ (O67100)
- Arabidopsis thaliana (Mouse-ear cress): At2g37500 (Q9ZUR7)
- Archaeoglobus fulgidus (strain ATCC 49558 / DSM 4304 / JCM 9628 / NBRC 100126 / VC-16): argJ (O29118)
- Aromatoleum aromaticum (strain DSM 19018 / LMG 30748 / EbN1) (Azoarcus sp. (strain EbN1)): argJ (Q5P706)
- Arthroderma otae (strain ATCC MYA-4605 / CBS 113480) (Microsporum canis): MCYG_01725 (C5FHS6)
- Aspergillus clavatus (strain ATCC 1007 / CBS 513.65 / DSM 816 / NCTC 3887 / NRRL 1 / QM 1276 / 107): ACLA_012400 (A1CAP4)
- Aspergillus fischeri (strain ATCC 1020 / DSM 3700 / CBS 544.65 / FGSC A1164 / JCM 1740 / NRRL 181 / WB 181) (Neosartorya fischeri): NFIA_079180 (A1DF20)
- Aspergillus flavus (strain ATCC 200026 / FGSC A1120 / IAM 13836 / NRRL 3357 / JCM 12722 / SRRC 167): AFLA_061910 (B8NEJ3)
- Aspergillus fumigatus (strain ATCC MYA-4609 / CBS 101355 / FGSC A1100 / Af293) (Neosartorya fumigata): AFUA_5G08120 (Q4WUE0)
- Aspergillus fumigatus (strain CBS 144.89 / FGSC A1163 / CEA10) (Neosartorya fumigata): AFUB_055650 (B0Y3W4)
- Aspergillus nidulans (strain FGSC A4 / ATCC 38163 / CBS 112.46 / NRRL 194 / M139) (Emericella nidulans): ornA (Q5AVF8)
- Aspergillus niger (strain ATCC MYA-4892 / CBS 513.88 / FGSC A1513): An03g04330 (A2QGS5)
- Aspergillus oryzae (strain ATCC 42149 / RIB 40) (Yellow koji mold): AO090701000729 (Q2U7R8)
- Aspergillus terreus (strain NIH 2624 / FGSC A1156): ATEG_08315 (Q0CDB9)
- Bacillus amyloliquefaciens (Bacillus velezensis): argJ (Q9ZJ14)
- Bacillus anthracis: argJ (Q81M96)
- Bacillus cereus (strain ATCC 10987 / NRS 248): argJ (P62057)
- Bacillus cereus (strain ATCC 14579 / DSM 31 / CCUG 7414 / JCM 2152 / NBRC 15305 / NCIMB 9373 / NCTC 2599 / NRRL B-3711): argJ (Q818W0)
- Bacillus cereus (strain ZK / E33L): argJ (Q635F1)
- Bacillus licheniformis (strain ATCC 14580 / DSM 13 / JCM 2505 / CCUG 7422 / NBRC 12200 / NCIMB 9375 / NCTC 10341 / NRRL NRS-1264 / Gibson 46): argJ (Q65LE9)
- Bacillus subtilis (strain 168): argJ (P36843)
- Bacillus thuringiensis subsp. konkukian (strain 97-27): argJ (Q6HE29)
- Bartonella henselae (strain ATCC 49882 / DSM 28221 / CCUG 30454 / Houston 1) (Rochalimaea henselae): argJ (Q6G5T6)
- Bartonella quintana (strain Toulouse) (Rochalimaea quintana): argJ (Q6G0Q6)
- Bifidobacterium longum (strain NCC 2705): argJ (Q8G5F0)
- Blastomyces gilchristii (strain SLH14081) (Blastomyces dermatitidis): BDBG_08504 (C5K110)
- Bordetella bronchiseptica (strain ATCC BAA-588 / NCTC 13252 / RB50) (Alcaligenes bronchisepticus): argJ (Q7WF54)
- Bordetella parapertussis (strain 12822 / ATCC BAA-587 / NCTC 13253): argJ (Q7W3S6)
- Bordetella pertussis (strain Tohama I / ATCC BAA-589 / NCTC 13251): argJ (Q7VSW3)
- Botrytis cinerea (strain B05.10) (Noble rot fungus) (Botryotinia fuckeliana): BC1G_06543 (A6S146), BC1G_09566 (A6S9T6)
- Bradyrhizobium diazoefficiens (strain JCM 10833 / BCRC 13528 / IAM 13628 / NBRC 14792 / USDA 110): argJ (P59610)
- Brucella abortus biovar 1 (strain 9-941): argJ (Q57AV8)
- Brucella melitensis biotype 1 (strain ATCC 23456 / CCUG 17765 / NCTC 10094 / 16M): argJ (Q8YJF9)
- Brucella suis biovar 1 (strain 1330): argJ (Q8FYE2)
- Burkholderia lata (strain ATCC 17760 / DSM 23089 / LMG 22485 / NCIMB 9086 / R18194 / 383): argJ (Q39JW0)
- Burkholderia mallei (strain ATCC 23344): argJ (Q62GT9)
- Burkholderia pseudomallei (strain 1710b): argJ (Q3JNE9)
- Burkholderia pseudomallei (strain K96243): argJ (Q63QK7)
- Caldanaerobacter subterraneus subsp. tengcongensis (strain DSM 15242 / JCM 11007 / NBRC 100824 / MB4) (Thermoanaerobacter tengcongensis): argJ (Q8R7B9)
- Candida albicans (strain SC5314 / ATCC MYA-2876) (Yeast): ECM42 (Q5AH38)
- Candida albicans (strain WO-1) (Yeast): CAWG_05565 (C4YTS0)
- Candida dubliniensis (strain CD36 / ATCC MYA-646 / CBS 7987 / NCPF 3949 / NRRL Y-17841) (Yeast): CD36_71970 (B9WK98)
- Candida glabrata (strain ATCC 2001 / BCRC 20586 / JCM 3761 / NBRC 0622 / NRRL Y-65 / CBS 138) (Yeast) (Nakaseomyces glabratus): CAGL0F06501g (Q6FU44)
- Candida tropicalis (strain ATCC MYA-3404 / T1) (Yeast): CTRG_05048 (C5MG55)
- Carboxydothermus hydrogenoformans (strain ATCC BAA-161 / DSM 6008 / Z-2901): argJ (Q3A9W1)
- Caulobacter vibrioides (strain ATCC 19089 / CIP 103742 / CB 15) (Caulobacter crescentus): argJ (Q9A3Y4)
- Chaetomium globosum (strain ATCC 6205 / CBS 148.51 / DSM 1962 / NBRC 6347 / NRRL 1970) (Soil fungus): CHGG_02627 (Q2HAX7)
- Chlorobaculum tepidum (strain ATCC 49652 / DSM 12025 / NBRC 103806 / TLS) (Chlorobium tepidum): argJ (P59611)
- Chlorobium chlorochromatii (strain CaD3): argJ (Q3ASI6)
- Chromobacterium violaceum (strain ATCC 12472 / DSM 30191 / JCM 1249 / CCUG 213 / NBRC 12614 / NCIMB 9131 / NCTC 9757 / MK): argJ (Q7P0T8)
- Citrullus lanatus (Watermelon) (Citrullus vulgaris): Q3C251
- Clavispora lusitaniae (strain ATCC 42720) (Yeast) (Candida lusitaniae): CLUG_03318 (C4Y584)
- Clostridium acetobutylicum (strain ATCC 824 / DSM 792 / JCM 1419 / IAM 19013 / LMG 5710 / NBRC 13948 / NRRL B-527 / VKM B-1787 / 2291 / W): argJ1 (Q97GH6), argJ2 (Q97ET6)
- Coccidioides posadasii (strain C735) (Valley fever fungus): CPC735_027380 (C5P7K2)
- Colwellia psychrerythraea (strain 34H / ATCC BAA-681) (Vibrio psychroerythus): argJ (Q486G0)
- Coprinopsis cinerea (strain Okayama-7 / 130 / ATCC MYA-4618 / FGSC 9003) (Inky cap fungus) (Hormographiella aspergillata): CC1G_08401 (A8NAN2)
- Corynebacterium diphtheriae (strain ATCC 700971 / NCTC 13129 / Biotype gravis): argJ (P62059)
- Corynebacterium efficiens (strain DSM 44549 / YS-314 / AJ 12310 / JCM 11189 / NBRC 100395): argJ (Q8FTN4)
- Corynebacterium glutamicum (Brevibacterium saccharolyticum): argJ (P62058)
- Corynebacterium glutamicum (strain ATCC 13032 / DSM 20300 / JCM 1318 / BCRC 11384 / CCUG 27702 / LMG 3730 / NBRC 12168 / NCIMB 10025 / NRRL B-2784 / 534): argJ (Q59280)
- Corynebacterium jeikeium (strain K411): argJ (Q4JW03)
- Cryptococcus deneoformans (strain B-3501A) (Cryptococcus neoformans var. neoformans serotype D): CNBD2760 (P0CM21)
- Cryptococcus deneoformans (strain JEC21 / ATCC MYA-565) (Cryptococcus neoformans var. neoformans serotype D): CND03570 (P0CM20)
- Cupriavidus pinatubonensis (strain JMP 134 / LMG 1197) (Cupriavidus necator (strain JMP 134)): argJ (Q46X04)
- Debaryomyces hansenii (strain ATCC 36239 / CBS 767 / BCRC 21394 / JCM 1990 / NBRC 0083 / IGC 2968) (Yeast) (Torulaspora hansenii): DEHA2F19382g (Q6BKT4)
- Dechloromonas aromatica (strain RCB): argJ (Q47AB5)
- Dehalococcoides mccartyi (strain ATCC BAA-2266 / KCTC 15142 / 195) (Dehalococcoides ethenogenes (strain 195)): argJ (Q3Z731)
- Dehalococcoides mccartyi (strain CBDB1): argJ (Q3ZYG4)
- Deinococcus radiodurans (strain ATCC 13939 / DSM 20539 / JCM 16871 / CCUG 27074 / LMG 4051 / NBRC 15346 / NCIMB 9279 / VKM B-1422 / R1): argJ (Q9RTQ2)
- Desulfotalea psychrophila (strain LSv54 / DSM 12343): argJ (Q6AJL0)
- Dictyostelium discoideum (Social amoeba): argJ (Q54DY1)
- Eremothecium gossypii (strain ATCC 10895 / CBS 109.51 / FGSC 9923 / NRRL Y-1056) (Yeast) (Ashbya gossypii): ADR138C (Q759Y5)
- Fusarium vanettenii (strain ATCC MYA-4622 / CBS 123669 / FGSC 9596 / NRRL 45880 / 77-13-4) (Fusarium solani subsp. pisi): NECHADRAFT_96275 (C7YUB3)
- Geobacillus kaustophilus (strain HTA426): argJ (Q5L1V4)
- Geobacillus stearothermophilus (Bacillus stearothermophilus): argJ (Q07908)
- Geobacter sulfurreducens (strain ATCC 51573 / DSM 12127 / PCA): argJ (P62061)
- Gloeobacter violaceus (strain ATCC 29082 / PCC 7421): argJ (Q7NE46)
- Gluconobacter oxydans (strain 621H) (Gluconobacter suboxydans): argJ (Q5FQD0)
- Halalkalibacterium halodurans (strain ATCC BAA-125 / DSM 18197 / FERM 7344 / JCM 9153 / C-125) (Bacillus halodurans): argJ (Q9K8V3)
- Helicobacter hepaticus (strain ATCC 51449 / 3B1): argJ (Q93EJ3)
- Heterostelium pallidum (strain ATCC 26659 / Pp 5 / PN500) (Cellular slime mold) (Polysphondylium pallidum): PPL_00785 (D3AXF4)
- Histoplasma mississippiense (Darling's disease fungus): HCAG_02997 (A6R040)
- Kluyveromyces lactis (strain ATCC 8585 / CBS 2359 / DSM 70799 / NBRC 1267 / NRRL Y-1140 / WM37) (Yeast) (Candida sphaerica): KLLA0F26268g (Q6CII9)
- Komagataella phaffii (strain GS115 / ATCC 20864) (Yeast) (Pichia pastoris): PAS_chr3_0176 (C4R3R8)
- Laccaria bicolor (strain S238N-H82 / ATCC MYA-4686) (Bicoloured deceiver) (Laccaria laccata var. bicolor): LACBIDRAFT_324786 (B0D316)
- Lachancea thermotolerans (strain ATCC 56472 / CBS 6340 / NRRL Y-8284) (Yeast) (Kluyveromyces thermotolerans): KLTH0B04488g (C5DCN3)
- Lactiplantibacillus plantarum (strain ATCC BAA-793 / NCIMB 8826 / WCFS1) (Lactobacillus plantarum): argJ (O08319)
- Lactococcus lactis subsp. lactis (strain IL1403) (Streptococcus lactis): argJ (Q9CHD4)
- Leptospira interrogans serogroup Icterohaemorrhagiae serovar Lai (strain 56601): argJ (Q8EYV8)
- Leptospira interrogans serogroup Icterohaemorrhagiae serovar copenhageni (strain Fiocruz L1-130): argJ (P62062)
- Listeria innocua serovar 6a (strain ATCC BAA-680 / CLIP 11262): argJ (Q92BB8)
- Listeria monocytogenes serotype 4b (strain F2365): argJ (Q71Z77)
- Listeria monocytogenes serovar 1/2a (strain ATCC BAA-679 / EGD-e): argJ (Q8Y6U2)
- Lodderomyces elongisporus (strain ATCC 11503 / CBS 2605 / JCM 1781 / NBRC 1676 / NRRL YB-4239) (Yeast) (Saccharomyces elongisporus): LELG_05508 (A5E7B9)
- Malassezia globosa (strain ATCC MYA-4612 / CBS 7966) (Dandruff-associated fungus): MGL_3505 (A8Q9M0)
- Mesorhizobium japonicum (strain LMG 29417 / CECT 9101 / MAFF 303099) (Mesorhizobium loti (strain MAFF 303099)): argJ (Q98G72)
- Methanocaldococcus jannaschii (strain ATCC 43067 / DSM 2661 / JAL-1 / JCM 10045 / NBRC 100440) (Methanococcus jannaschii): argJ (Q57645)
- Methanococcus maripaludis (strain C5 / ATCC BAA-1333): argJ (A4FXT1)
- Methanococcus maripaludis (strain C6 / ATCC BAA-1332): argJ (A9AB46)
- Methanococcus maripaludis (strain C7 / ATCC BAA-1331): argJ (A6VFI9)
- Methanococcus maripaludis (strain DSM 14266 / JCM 13030 / NBRC 101832 / S2 / LL): argJ (P62065)
- Methanococcus vannielii (strain ATCC 35089 / DSM 1224 / JCM 13029 / OCM 148 / SB): argJ (A6UN66)
- Methanopyrus kandleri (strain AV19 / DSM 6324 / JCM 9639 / NBRC 100938): argJ (Q8TX15)
- Methanosarcina acetivorans (strain ATCC 35395 / DSM 2834 / JCM 12185 / C2A): argJ (Q8TK55)
- Methanosarcina mazei (strain ATCC BAA-159 / DSM 3647 / Goe1 / Go1 / JCM 11833 / OCM 88) (Methanosarcina frisia): argJ (Q8PZL8)
- Methanothermobacter thermautotrophicus (strain ATCC 29096 / DSM 1053 / JCM 10044 / NBRC 100330 / Delta H) (Methanobacterium thermoautotrophicum): argJ (O26284)
- Methylococcus capsulatus (strain ATCC 33009 / NCIMB 11132 / Bath): argJ (Q607S6)
- Meyerozyma guilliermondii (strain ATCC 6260 / CBS 566 / DSM 6381 / JCM 1539 / NBRC 10279 / NRRL Y-324) (Yeast) (Candida guilliermondii): PGUG_00255 (A5DAF0)
- Mycobacterium bovis (strain ATCC BAA-935 / AF2122/97): argJ (P63572)
- Mycobacterium leprae (strain TN): argJ (Q9CC14)
- Mycobacterium tuberculosis (strain ATCC 25618 / H37Rv): argJ (P9WPZ3)
- Mycobacterium tuberculosis (strain CDC 1551 / Oshkosh): argJ (P9WPZ2)
- Mycolicibacterium paratuberculosis (strain ATCC BAA-968 / K-10) (Mycobacterium paratuberculosis): argJ (P62063)
- Mycosarcoma maydis (Corn smut fungus) (Ustilago maydis): UMAG_10308 (P0CH65)
- Neisseria gonorrhoeae: argJ (P38434)
- Neisseria gonorrhoeae (strain ATCC 700825 / FA 1090): argJ (Q5F7I3)
- Neisseria meningitidis serogroup A / serotype 4A (strain DSM 15465 / Z2491): argJ (P63573)
- Neisseria meningitidis serogroup B (strain ATCC BAA-335 / MC58): argJ (P63574)
- Neurospora crassa (strain ATCC 24698 / 74-OR23-1A / CBS 708.71 / DSM 1257 / FGSC 987): B9K17.150 (A7UWD5)
- Nitratidesulfovibrio vulgaris (strain ATCC 29579 / DSM 644 / CCUG 34227 / NCIMB 8303 / VKM B-1760 / Hildenborough) (Desulfovibrio vulgaris): argJ (P62060)
- Nitrobacter winogradskyi (strain ATCC 25391 / DSM 10237 / CIP 104748 / NCIMB 11846 / Nb-255): argJ (Q3SVN6)
- Nitrosococcus oceani (strain ATCC 19707 / BCRC 17464 / JCM 30415 / NCIMB 11848 / C-107): argJ (Q3J7A0)
- Nitrosomonas europaea (strain ATCC 19718 / CIP 103999 / KCTC 2705 / NBRC 14298): argJ (Q82SU1)
- Nocardia farcinica (strain IFM 10152): argJ (Q5YYF8)
- Nostoc sp. (strain PCC 7120 / SAG 25.82 / UTEX 2576): argJ1 (Q8YVA8), argJ2 (Q8YPF9)
- Oceanobacillus iheyensis (strain DSM 14371 / CIP 107618 / JCM 11309 / KCTC 3954 / HTE831): argJ (Q8CUN1)
- Oryza sativa subsp. indica (Rice): OsI_11009 (B8AL33)
- Oryza sativa subsp. japonica (Rice): Os03g0279400 (Q10N79)
- Ostreococcus lucimarinus (strain CCE9901): OSTLU_33128 (A4S1K1)
- Paracoccidioides brasiliensis (strain Pb03): PABG_05513 (C0SCV8)
- Paracoccidioides brasiliensis (strain Pb18): PADG_05827 (C1GEZ1)
- Paracoccidioides lutzii (strain ATCC MYA-826 / Pb01) (Paracoccidioides brasiliensis): PAAG_07327 (C1H986)
- Parasynechococcus marenigrum (strain WH8102): argJ (Q7U3S6)
- Penicillium rubens (strain ATCC 28089 / DSM 1075 / NRRL 1951 / Wisconsin 54-1255) (Penicillium chrysogenum): Pc22g15960 (B6HQD4)
- Physcomitrium patens (Spreading-leaved earth moss) (Physcomitrella patens): PHYPADRAFT_213576 (A9SLE5)
- Phytophthora infestans (strain T30-4) (Potato late blight agent): PITG_04698 (D0N1U4)
- Podospora anserina (strain S / ATCC MYA-4624 / DSM 980 / FGSC 10383) (Pleurage anserina): Pa_2_2830 (B2B4X6)
- Populus trichocarpa (Western balsam poplar) (Populus balsamifera subsp. trichocarpa): POPTRDRAFT_746969 (B9NAN0)
- Postia placenta (strain ATCC 44394 / Madison 698-R) (Brown rot fungus) (Poria monticola): POSPLDRAFT_134690 (B8PH83)
- Prochlorococcus marinus (strain MIT 9313): argJ (Q7V436)
- Prochlorococcus marinus (strain NATL2A): argJ (Q46I07)
- Prochlorococcus marinus (strain SARG / CCMP1375 / SS120): argJ (Q7VEF9)
- Prochlorococcus marinus subsp. pastoris (strain CCMP1986 / NIES-2087 / MED4): argJ (Q7V3M5)
- Pseudomonas aeruginosa (strain ATCC 15692 / DSM 22644 / CIP 104116 / JCM 14847 / LMG 12228 / 1C / PRS 101 / PAO1): argJ (Q9HW04)
- Pseudomonas fluorescens (strain ATCC BAA-477 / NRRL B-23932 / Pf-5): argJ (Q4K7C2)
- Pseudomonas fluorescens (strain Pf0-1): argJ (Q3K7U0)
- Pseudomonas putida (strain ATCC 47054 / DSM 6125 / CFBP 8728 / NCIMB 11950 / KT2440): argJ (P59612)
- Pseudomonas savastanoi pv. phaseolicola (strain 1448A / Race 6) (Pseudomonas syringae pv. phaseolicola (strain 1448A / Race 6)): argJ (Q48EG7)
- Pseudomonas syringae pv. syringae (strain B728a): argJ (Q4ZNZ9)
- Pseudomonas syringae pv. tomato (strain ATCC BAA-871 / DC3000): argJ (Q87WZ4)
- Psychrobacter arcticus (strain DSM 17307 / VKM B-2377 / 273-4): argJ (Q4FSF9)
- Pyrenophora tritici-repentis (strain Pt-1C-BFP) (Wheat tan spot fungus) (Drechslera tritici-repentis): PTRG_01175 (B2VVA8)
- Pyricularia oryzae (strain 70-15 / ATCC MYA-4617 / FGSC 8958) (Rice blast fungus) (Magnaporthe oryzae): MGG_04210 (A4R5F6)
- Ralstonia nicotianae (strain ATCC BAA-1114 / GMI1000) (Ralstonia solanacearum): argJ (Q8XVJ7)
- Rhizobium meliloti (strain 1021) (Ensifer meliloti) (Sinorhizobium meliloti): argJ (Q92MJ1)
- Rhodococcoides fascians (Rhodococcus fascians): argJ (P96426)
- Rhodopirellula baltica (strain DSM 10527 / NCIMB 13988 / SH1): argJ (Q7UUJ7)
- Rhodopseudomonas palustris (strain ATCC BAA-98 / CGA009): argJ (P62064)
- Ricinus communis (Castor bean): RCOM_1202350 (B9SZB6)
- Ruegeria pomeroyi (strain ATCC 700808 / DSM 15171 / DSS-3) (Silicibacter pomeroyi): argJ (Q5LWL6)
- Saccharomyces cerevisiae (strain ATCC 204508 / S288c) (Baker's yeast): ARG7 (Q04728)
- Saccharomyces cerevisiae (strain AWRI1631) (Baker's yeast): ARG7 (B5VPI9)
- Saccharomyces cerevisiae (strain JAY291) (Baker's yeast): ARG7 (C7GL62)
- Saccharomyces cerevisiae (strain Lalvin EC1118 / Prise de mousse) (Baker's yeast): ARG7 (C8ZER4)
- Saccharomyces cerevisiae (strain RM11-1a) (Baker's yeast): ARG7 (B3LLV5)
- Saccharomyces cerevisiae (strain YJM789) (Baker's yeast): ARG7 (A6ZMC1)
- Scheffersomyces stipitis (strain ATCC 58785 / CBS 6054 / NBRC 10063 / NRRL Y-11545) (Yeast) (Pichia stipitis): PICST_60752 (A3LWC0)
- Schizosaccharomyces japonicus (strain yFS275 / FY16936) (Fission yeast): SJAG_01592 (B6JYD2)
- Schizosaccharomyces pombe (strain 972 / ATCC 24843) (Fission yeast): SPBC1271.14 (O94346)
- Sclerotinia sclerotiorum (strain ATCC 18683 / 1980 / Ss-1) (White mold) (Whetzelinia sclerotiorum): SS1G_00621 (A7E5P6), SS1G_03359 (A7EDG9)
- Shouchella clausii (strain KSM-K16) (Alkalihalobacillus clausii): argJ (Q5WEW8)
- Sordaria macrospora (strain ATCC MYA-333 / DSM 997 / K(L3346) / K-hell): SMAC_03990 (D1ZHR9)
- Sorghum bicolor (Sorghum) (Sorghum vulgare): Sb01g039230 (C5WPC2)
- Staphylococcus aureus (strain COL): argJ (Q5HJJ0)
- Staphylococcus aureus (strain MRSA252): argJ (Q6GKC3)
- Staphylococcus aureus (strain MSSA476): argJ (Q6GCU3)
- Staphylococcus aureus (strain MW2): argJ (Q8NYM7)
- Staphylococcus aureus (strain Mu50 / ATCC 700699): argJ (P63575)
- Staphylococcus aureus (strain N315): argJ (P63576)
- Staphylococcus epidermidis (strain ATCC 12228 / FDA PCI 1200): argJ (Q8CSF9)
- Staphylococcus epidermidis (strain ATCC 35984 / DSM 28319 / BCRC 17069 / CCUG 31568 / BM 3577 / RP62A): argJ (Q5HP22)
- Staphylococcus saprophyticus subsp. saprophyticus (strain ATCC 15305 / DSM 20229 / NCIMB 8711 / NCTC 7292 / S-41): argJ (Q4A0N0)
- Streptococcus mutans serotype c (strain ATCC 700610 / UA159): argJ (Q8DV45)
- Streptococcus thermophilus (strain ATCC BAA-250 / LMG 18311): argJ (Q5M5L0)
- Streptococcus thermophilus (strain CNRZ 1066): argJ (Q5M122)
- Streptomyces avermitilis (strain ATCC 31267 / DSM 46492 / JCM 5070 / NBRC 14893 / NCIMB 12804 / NRRL 8165 / MA-4680): argJ (Q828A5)
- Streptomyces clavuligerus: argJ1 (Q9LCS7), argJ2 (P62252), argJ3 (P0DJQ6), oat2 (P0DJQ5)
- Streptomyces coelicolor (strain ATCC BAA-471 / A3(2) / M145): argJ (Q8CK24)
- Symbiobacterium thermophilum (strain DSM 24528 / JCM 14929 / IAM 14863 / T): argJ (Q67KC5)
- Synechococcus sp. (strain ATCC 27144 / PCC 6301 / SAUG 1402/1) (Anacystis nidulans): argJ (Q5MZY1)
- Synechocystis sp. (strain ATCC 27184 / PCC 6803 / Kazusa): argJ (P74122)
- Syntrophotalea carbinolica (strain DSM 2380 / NBRC 103641 / GraBd1) (Pelobacter carbinolicus): argJ (Q3A246)
- Talaromyces marneffei (strain ATCC 18224 / CBS 334.59 / QM 7333) (Penicillium marneffei): PMAA_083870 (B6QFZ6)
- Talaromyces stipitatus (strain ATCC 10500 / CBS 375.48 / QM 6759 / NRRL 1006) (Penicillium stipitatum): TSTA_118750 (B8M9V7)
- Thalassiosira pseudonana (Marine diatom) (Cyclotella nana): THAPSDRAFT_2779 (B8BVB6)
- Thermobifida fusca (strain YX): argJ (Q47N80)
- Thermosynechococcus vestitus (strain NIES-2133 / IAM M-273 / BP-1): argJ (Q8DHN4)
- Thermotoga maritima (strain ATCC 43589 / DSM 3109 / JCM 10099 / NBRC 100826 / MSB8): argJ (Q9X2A3)
- Thermotoga neapolitana (strain ATCC 49049 / DSM 4359 / NBRC 107923 / NS-E): argJ (Q9Z4S1)
- Thermus thermophilus (strain ATCC 27634 / DSM 579 / HB8): argJ (Q5SJ18)
- Thermus thermophilus (strain ATCC BAA-163 / DSM 7039 / HB27): argJ (P96137)
- Thiobacillus denitrificans (strain ATCC 25259 / T1): argJ (Q3SMQ9)
- Uncinocarpus reesii (strain UAMH 1704) (Gymnoascus siglerae): UREG_04192 (C4JMY4)
- Vanderwaltozyma polyspora (strain ATCC 22028 / DSM 70294 / BCRC 21397 / CBS 2163 / NBRC 10782 / NRRL Y-8283 / UCD 57-17) (Kluyveromyces polysporus): Kpol_1073p15 (A7TPS8)
- Verticillium alfalfae (strain VaMs.102 / ATCC MYA-4576 / FGSC 10136) (Verticillium wilt of alfalfa) (Verticillium albo-atrum): VDBG_00178 (C9S923)
- Vitis vinifera (Grape): VITISV_037692 (A5AEC8)
- Wolinella succinogenes (strain ATCC 29543 / DSM 1740 / CCUG 13145 / JCM 31913 / LMG 7466 / NCTC 11488 / FDC 602W) (Vibrio succinogenes): argJ (Q7MAC9)
- Yarrowia lipolytica (strain CLIB 122 / E 150) (Yeast) (Candida lipolytica): YALI0E13057g (Q6C627)
- Zea mays (Maize): C0PF72
- Zygosaccharomyces rouxii (Yeast) (Saccharomyces rouxii): ZYRO0E01232g (C5E3Y4)
- Zymomonas mobilis subsp. mobilis (strain ATCC 31821 / ZM4 / CP4): argJ (Q5NP13)
